prdm15 (ZFIN:ZDB-GENE-080618-4)
GO-CAM causal activity model. Organism: Danio rerio.

Annotated activities:
- prdm15 acts causally upstream of or within primitive erythrocyte differentiation [mutant phenotype: PMID 24240475]